Reaction: an 11beta-hydroxysteroid + NADP(+) = NADPH + an 11-oxosteroid
Not balanced or not checked.
Compounds:
- an 11beta-hydroxysteroid (MNXM10699; chebi:35346), C19H31O*, charge 0, SMILES [*]C1CCC2C3CCC4CCCCC4(C)C3[C@@H](O)CC12C
- NADP(+) (MNXM5; chebi:58349), C21H25N7O17P3, charge -3, SMILES NC(=O)C1=CC=C[N+]([C@@H]2O[C@H](COP(=O)([O-])OP(=O)([O-])OC[C@H]3O[C@@H](N4C=NC5=C4N=CN=C5N)[C@H](OP(=O)([O-])[O-])[C@@H]3O)[C@@H](O)[C@H]2O)=C1
- NADPH (MNXM738702; chebi:57783), C21H26N7O17P3, charge -4, SMILES NC(=O)C1=CN([C@@H]2O[C@H](COP(=O)([O-])OP(=O)([O-])OC[C@H]3O[C@@H](N4C=NC5=C4N=CN=C5N)[C@H](OP(=O)([O-])[O-])[C@@H]3O)[C@@H](O)[C@H]2O)C=CC1
- an 11-oxosteroid (MNXM9672; chebi:47787), C19H29O*, charge 0, SMILES [*]C1CCC2C3CCC4CCCCC4(C)C3C(=O)CC12C

The same reaction in each source database:
- KEGG: 11beta-Hydroxysteroid + NADP+ <=> 11-Oxosteroid + NADPH + H+
- MetaCyc: an 11-beta-hydroxysteroid + NADP+ <=> an 11-oxosteroid + NADPH + H+
- Rhea: an 11beta-hydroxysteroid + NADP(+) = an 11-oxosteroid + NADPH + H(+)
- ModelSEED: NADP + 11beta-Hydroxysteroid = NADPH + H+ + 11-Oxosteroid
- ModelSEED: NADP + 11-Beta-Hydroxysteroids1 = NADPH + H+ + 11-Oxosteroids

Names: 11beta-hydroxysteroid:NADP+ 11-oxidoreductase; 11beta-Hydroxysteroid:NADP+ 11-oxidoreductase; R03203; beta-hydroxysteroid dehydrogenase; 11-BETA-HYDROXYSTEROID-DEHYDROGENASE-RXN.c; 11beta-hydroxy steroid dehydrogenase; 11beta-hydroxysteroid dehydrogenase; corticosteroid 11-reductase; corticosteroid 11beta-dehydrogenase; dehydrogenase, 11beta-hydroxy steroid
EC numbers: 1.1.1.146 (11beta-hydroxysteroid dehydrogenase)
Source identifiers: KEGG R03203, MetaCyc 11-BETA-HYDROXYSTEROID-DEHYDROGENASE-RXN, Rhea 11388, ModelSEED rxn06341, ModelSEED rxn17377
MetaNetX MNXR108017
